MNXR99490: FMN dependent monooxygenase hexanesulfonate

Reaction: 1-hexanesulfonic acid (MNXM11814) + Flavin mononucleotide reduced (MNXM162674) + O2 (MNXM735438) = FMN (MNXM1364147) + sulfite (MNXM726339) + hexanal (MNXM8718) + H2O (WATER)
Not balanced or not checked.

The same reaction in each source database:
- BiGG FDMO3_1 (FMN dependent monooxygenase hexanesulfonate): FMN C17H19N4O9P + H+ + H2O H2O + Sulfite + Hexanal C6H12O = O2 O2 + Flavin mononucleotide reduced C17H21N4O9P + Hexanesulfonate C6H13O3S
